Type: synthetic organic

Targets:
1. cyclin dependent kinase 1 [CDK1] (inhibitor, inhibition; pIC50 7.6; human; PMID 9990463)
2. cyclin dependent kinase 1 [CDK1] (inhibitor, inhibition, non-selective; pIC50 6.8; human; PMID 30234987)
3. cyclin dependent kinase 2 [CDK2] (inhibitor, inhibition, non-selective; pIC50 7.3; human; PMID 30234987)
4. cyclin dependent kinase 2 [CDK2] (inhibitor, inhibition, non-selective; pIC50 7.6; human; PMID 30234987)
5. cyclin dependent kinase 4 [CDK4] (inhibitor, inhibition, non-selective; pIC50 5.5; human; PMID 30234987)
6. cyclin dependent kinase 5 [CDK5] (inhibitor, inhibition, non-selective; pIC50 7.6; human; PMID 30234987)
7. cyclin dependent kinase 7 [CDK7] (inhibitor, inhibition, non-selective; pIC50 6.6; human; PMID 30234987)
8. cyclin dependent kinase 9 [CDK9] (inhibitor, inhibition, non-selective; pIC50 5.8; human; PMID 30234987)

Ligand: CGP74514A